# 4-coumaroyl-CoA:flavonol-3-O-[beta-D-glucosyl-(1->2)-beta-D-glucosyl-(1->2)-beta-D-glucoside] 6'''-O-4-coumaroyltransferase
KEGG reaction R06806

## Equation
Kaempferol 3-sophorotrioside + p-Coumaroyl-CoA <=> Kaempferol 3-O-[6-(4-coumaroyl)-beta-D-glucosyl-(1->2)-beta-D-glucosyl-(1->2)-beta-D-glucoside] + CoA

## Compounds
  CoA (C00010, C21H36N7O16P3S)
  p-Coumaroyl-CoA (C00223, C30H42N7O18P3S)
  Kaempferol 3-sophorotrioside (C12635, C33H40O21)
  Kaempferol 3-O-[6-(4-coumaroyl)-beta-D-glucosyl-(1->2)-beta-D-glucosyl-(1->2)-beta-D-glucoside] (C12636, C42H46O23)

## Substrate-product pairs
  CoA / p-Coumaroyl-CoA (RC00004)
  Kaempferol 3-sophorotrioside / Kaempferol 3-O-[6-(4-coumaroyl)-beta-D-glucosyl-(1->2)-beta-D-glucosyl-(1->2)-beta-D-glucoside] (RC00041)

## Pathways
  Flavone and flavonol biosynthesis (map00944)
  Biosynthesis of secondary metabolites (map01110)

## Enzymes
  flavonol-3-O-triglucoside O-coumaroyltransferase (EC 2.3.1.173)

## Comment
  flavonol-3-O-triglucoside O-coumaroyltransferase
